NLRP6: innate immunity interactions
Curated in InnateDB. Organism: Homo sapiens.

Complex of 3 interactors (physical association). anti tag coimmunoprecipitation, epithelial cell, embryonic kidney cell line, PMID 26638072